# type III secretion protein G
KEGG ortholog K04051
Symbol: yscG, sctG

## Genes in model organisms
- Pseudomonas aeruginosa PAO1: pscG
